RHEA:29811: ABC-type thiamine transporter

Enzyme classification: EC 7.6.2.15, ABC-type thiamine transporter
Equation: thiamine(out) + ATP + H2O = thiamine(in) + ADP + phosphate + H(+)
Left side:
- thiamine [thiamine(1+)] (outside): CHEBI:18385; formula C12H17N4OS, charge 1; SMILES Cc1ncc(C[n+]2csc(CCO)c2C)c(N)n1
- ATP [ATP(4−)]: CHEBI:30616; formula C10H12N5O13P3, charge -4; SMILES Nc1ncnc2c1ncn2[C@@H]1O[C@H](COP(=O)([O-])OP(=O)([O-])OP(=O)([O-])[O-])[C@@H](O)[C@H]1O
- H2O [water]: CHEBI:15377; formula H2O, charge 0; SMILES O
Right side:
- thiamine [thiamine(1+)] (inside): CHEBI:18385; formula C12H17N4OS, charge 1; SMILES Cc1ncc(C[n+]2csc(CCO)c2C)c(N)n1
- ADP [ADP(3−)]: CHEBI:456216; formula C10H12N5O10P2, charge -3; SMILES Nc1ncnc2c1ncn2[C@@H]1O[C@H](COP(=O)([O-])OP(=O)([O-])[O-])[C@@H](O)[C@H]1O
- phosphate [hydrogenphosphate]: CHEBI:43474; formula HO4P, charge -2; SMILES O=P([O-])([O-])O
- H(+) [hydron]: CHEBI:15378; formula H, charge 1; SMILES [H+]
Reaction SMILES (left to right): CC1=NC=C(C[N+]2=CSC(CCO)=C2C)C(N)=N1.NC1=NC=NC2=C1N=CN2[C@@H]1O[C@H](COP(=O)([O-])OP(=O)([O-])OP(=O)([O-])[O-])[C@@H](O)[C@H]1O.[H]O[H]>>CC1=NC=C(C[N+]2=CSC(CCO)=C2C)C(N)=N1.NC1=NC=NC2=C1N=CN2[C@@H]1O[C@H](COP(=O)([O-])OP(=O)([O-])[O-])[C@@H](O)[C@H]1O.O=P([O-])([O-])O.[H+]
Status: approved, transport across a membrane, chemically balanced.
Gene Ontology function: GO:0048502 ABC-type thiamine transporter activity
Cross-references: EcoCyc ABC-32-RXN; MetaCyc ABC-32-RXN

Enzymes curated in Swiss-Prot (44 proteins, 44 organisms):
- Agrobacterium fabrum (strain C58 / ATCC 33970) (Agrobacterium tumefaciens (strain C58)): thiQ, Thiamine import ATP-binding protein ThiQ (Q8UBY6; by sequence model)
- Aliivibrio fischeri (strain ATCC 700601 / ES114) (Vibrio fischeri): thiQ, Thiamine import ATP-binding protein ThiQ (Q5E882; by sequence model)
- Brucella abortus (strain 2308): thiQ, Thiamine import ATP-binding protein ThiQ (Q2YLW6; by sequence model)
- Brucella abortus biovar 1 (strain 9-941): thiQ, Thiamine import ATP-binding protein ThiQ (Q57BC2; by sequence model)
- Brucella melitensis biotype 1 (strain ATCC 23456 / CCUG 17765 / NCTC 10094 / 16M): thiQ, Thiamine import ATP-binding protein ThiQ (Q8YJ04; by sequence model)
- Brucella suis biovar 1 (strain 1330): thiQ, Thiamine import ATP-binding protein ThiQ (Q8FYU9; by sequence model)
- Cereibacter sphaeroides (strain ATCC 17023 / DSM 158 / JCM 6121 / CCUG 31486 / LMG 2827 / NBRC 12203 / NCIMB 8253 / ATH 2.4.1.) (Rhodobacter sphaeroides): thiQ, Thiamine import ATP-binding protein ThiQ (Q3IY12; by sequence model)
- Chelativorans sp. (strain BNC1): thiQ, Thiamine import ATP-binding protein ThiQ (Q11D92; by sequence model)
- Escherichia coli (strain K12): thiQ, Thiamine import ATP-binding protein ThiQ (P31548; by sequence model)
- Escherichia coli (strain UTI89 / UPEC): thiQ, Thiamine import ATP-binding protein ThiQ (Q1RGD0; by sequence model)
- Escherichia coli O157:H7: thiQ, Thiamine import ATP-binding protein ThiQ (Q8XA06; by sequence model)
- Escherichia coli O6:H1 (strain CFT073 / ATCC 700928 / UPEC): thiQ, Thiamine import ATP-binding protein ThiQ (Q8FL82; by sequence model)
- Escherichia coli O6:K15:H31 (strain 536 / UPEC): thiQ, Thiamine import ATP-binding protein ThiQ (Q0TLS2; by sequence model)
- Haemophilus ducreyi (strain 35000HP / ATCC 700724): thiQ, Thiamine import ATP-binding protein ThiQ (Q7VP69; by sequence model)
- Haemophilus influenzae (strain 86-028NP): thiQ, Thiamine import ATP-binding protein ThiQ (Q4QLQ1; by sequence model)
- Haemophilus influenzae (strain ATCC 51907 / DSM 11121 / KW20 / Rd): thiQ, Thiamine import ATP-binding protein ThiQ (P44986; by sequence model)
- Histophilus somni (strain 129Pt) (Haemophilus somnus): thiQ, Thiamine import ATP-binding protein ThiQ (Q0I354; by sequence model)
- Jannaschia sp. (strain CCS1): thiQ, Thiamine import ATP-binding protein ThiQ (Q28VL7; by sequence model)
- Mannheimia succiniciproducens (strain KCTC 0769BP / MBEL55E): thiQ, Thiamine import ATP-binding protein ThiQ (Q65SC9; by sequence model)
- Mesorhizobium japonicum (strain LMG 29417 / CECT 9101 / MAFF 303099) (Mesorhizobium loti (strain MAFF 303099)): thiQ, Thiamine import ATP-binding protein ThiQ (Q98FA5; by sequence model)
- Pasteurella multocida (strain Pm70): thiQ, Thiamine import ATP-binding protein ThiQ (Q9CNP9; by sequence model)
- Pectobacterium atrosepticum (strain SCRI 1043 / ATCC BAA-672) (Erwinia carotovora subsp. atroseptica): thiQ, Thiamine import ATP-binding protein ThiQ (Q6D0F3; by sequence model)
- Photobacterium profundum (strain SS9): thiQ, Thiamine import ATP-binding protein ThiQ (Q6LV32; by sequence model)
- Photorhabdus laumondii subsp. laumondii (strain DSM 15139 / CIP 105565 / TT01) (Photorhabdus luminescens subsp. laumondii): thiQ, Thiamine import ATP-binding protein ThiQ (Q7N8V0; by sequence model)
- Rhizobium meliloti (strain 1021) (Ensifer meliloti) (Sinorhizobium meliloti): thiQ, Thiamine import ATP-binding protein ThiQ (Q92L31; by sequence model)
- Ruegeria sp. (strain TM1040) (Silicibacter sp.): thiQ, Thiamine import ATP-binding protein ThiQ (Q1GCR8; by sequence model)
- Salmonella choleraesuis (strain SC-B67): thiQ, Thiamine import ATP-binding protein ThiQ (Q57TF5; by sequence model)
- Salmonella paratyphi A (strain ATCC 9150 / SARB42): thiQ, Thiamine import ATP-binding protein ThiQ (Q5PDF8; by sequence model)
- Salmonella typhi: thiQ, Thiamine import ATP-binding protein ThiQ (Q8Z9I6; by sequence model)
- Salmonella typhimurium (strain LT2 / SGSC1412 / ATCC 700720): thiQ, Thiamine import ATP-binding protein ThiQ (Q8ZRV2; curator inference; PMID:9535878)
- Shigella boydii serotype 4 (strain Sb227): thiQ, Thiamine import ATP-binding protein ThiQ (Q326G9; by sequence model)
- Shigella dysenteriae serotype 1 (strain Sd197): thiQ, Thiamine import ATP-binding protein ThiQ (Q32K28; by sequence model)
- Shigella flexneri: thiQ, Thiamine import ATP-binding protein ThiQ (Q83MG3; by sequence model)
- Shigella flexneri serotype 5b (strain 8401): thiQ, Thiamine import ATP-binding protein ThiQ (Q0T8D1; by sequence model)
- Shigella sonnei (strain Ss046): thiQ, Thiamine import ATP-binding protein ThiQ (Q3Z5U5; by sequence model)
- Sodalis glossinidius (strain morsitans): thiQ, Thiamine import ATP-binding protein ThiQ (Q2NVW9; by sequence model)
- Vibrio cholerae serotype O1 (strain ATCC 39315 / El Tor Inaba N16961): thiQ, Thiamine import ATP-binding protein ThiQ (Q9KP42; by sequence model)
- Vibrio parahaemolyticus serotype O3:K6 (strain RIMD 2210633): thiQ, Thiamine import ATP-binding protein ThiQ (Q87SV4; by sequence model)
- Vibrio vulnificus (strain CMCP6): thiQ, Thiamine import ATP-binding protein ThiQ (Q8DE95; by sequence model)
- Vibrio vulnificus (strain YJ016): thiQ, Thiamine import ATP-binding protein ThiQ (Q7MPC5; by sequence model)
- Yersinia pestis: thiQ, Thiamine import ATP-binding protein ThiQ (Q0WJE4; by sequence model)
- Yersinia pestis bv. Antiqua (strain Antiqua): thiQ, Thiamine import ATP-binding protein ThiQ (Q1C1Y5; by sequence model)
- Yersinia pestis bv. Antiqua (strain Nepal516): thiQ, Thiamine import ATP-binding protein ThiQ (Q1CMQ3; by sequence model)
- Yersinia pseudotuberculosis serotype I (strain IP32953): thiQ, Thiamine import ATP-binding protein ThiQ (Q66EN1; by sequence model)

Literature: PMID:9535878
